microRNA: mmu-miR-509-3p
Species: Homo sapiens
Database: miRTarBase
Content: experimentally tested microRNA to target interactions; genes are those of the organism named

Repressed targets with strong evidence (1):
- MAP3K8 (mitogen-activated protein kinase kinase kinase 8): Luciferase reporter assay (site TACCAATCA, TaaATGGTTAGT); PMID 27001999
